# 2,4-dinitroanisole O-demethylase
EC 3.3.2.14
Class: Hydrolases > Acting on ether bonds > Ether hydrolases
Systematic name: 2,4-dinitroanisole methanol hydrolase
Also called: 2,4-dinitroanisole ether hydrolase; dnhA (gene name); dnhB (gene name); DNAN demethylase

[Reaction]
2,4-dinitroanisole + H2O = methanol + 2,4-dinitrophenol

[Reactions in KEGG]
2,4-Dinitroanisole + H2O <=> Methanol + 2,4-Dinitrophenol (R11189)

[Substrates]
2,4-dinitroanisole; H2O

[Products]
methanol; 2,4-dinitrophenol

[Comment]
The enzyme, characterized from the bacterium Nocardioides sp. JS1661, is involved in the degradation of 2,4-dinitroanisole. Unlike other known O-demethylases, such as EC 1.14.99.15, 4-methoxybenzoate monooxygenase (O-demethylating), or EC 1.14.11.32, codeine 3-O-demethylase, it does not require oxygen or electron donors, and produces methanol rather than formaldehyde.

[Orthologs]
2,4-dinitroanisole O-demethylase (dnhA_B, K20837)

[History]
EC 3.3.2.14 created 2015

[References]
Fida TT et al. Aerobic biodegradation of 2,4-Dinitroanisole by Nocardioides sp. strain JS1661. Appl Environ Microbiol 80:7725-31 (2014) PMID:25281383
